EC 2.7.8.28: 2-phospho-L-lactate transferase

Class: Transferases (EC 2.-.-.-) > Transferring phosphorus-containing groups (EC 2.7.-.-) > Transferases for other substituted phosphate groups (EC 2.7.8.-)
Reaction catalysed:
- (2S)-lactyl-2-diphospho-5'-guanosine + 7,8-didemethyl-8-hydroxy-5-deazariboflavin = oxidized coenzyme F420-0 + GMP + H(+)
- enolpyruvoyl-2-diphospho-5'-guanosine + 7,8-didemethyl-8-hydroxy-5-deazariboflavin = dehydro coenzyme F420-0 + GMP + H(+)
- 3-[(R)-glyceryl]-diphospho-5'-guanosine + 7,8-didemethyl-8-hydroxy-5-deazariboflavin = oxidized 3PG-factor420-0 + GMP + H(+)
Rhea reactions: enolpyruvoyl-2-diphospho-5'-guanosine + 7,8-didemethyl-8-hydroxy-5-deazariboflavin = dehydro coenzyme F420-0 + GMP + H(+) (RHEA:27510); (2S)-lactyl-2-diphospho-5'-guanosine + 7,8-didemethyl-8-hydroxy-5-deazariboflavin = oxidized coenzyme F420-0 + GMP + H(+) (RHEA:63444); 3-[(R)-glyceryl]-diphospho-5'-guanosine + 7,8-didemethyl-8-hydroxy-5-deazariboflavin = oxidized 3PG-factor420-0 + GMP + H(+) (RHEA:63452)
Comments:
- This enzyme is involved in the biosynthesis of factor 420, a redox-active cofactor, in methanogenic archaea and certain bacteria.
- The specific reaction catalyzed in vivo is determined by the availability of substrate, which in turn is determined by the enzyme present in the organism - EC 2.7.7.68, EC 2.7.7.105, or EC 2.7.7.106.
Cofactors recorded on its proteins: Mg(2+) (42)
Pathways recorded on its proteins:
- Cofactor biosynthesis; coenzyme F420 biosynthesis (42)

Swiss-Prot proteins (42 in 42 organisms):
- Archaeoglobus fulgidus (strain ATCC 49558 / DSM 4304 / JCM 9628 / NBRC 100126 / VC-16): cofD (O29345)
- Haloarcula marismortui (strain ATCC 43049 / DSM 3752 / JCM 8966 / VKM B-1809) (Halobacterium marismortui): cofD (Q5V5R9)
- Halobacterium salinarum (strain ATCC 29341 / DSM 671 / R1): cofD (B0R5L0)
- Halobacterium salinarum (strain ATCC 700922 / JCM 11081 / NRC-1) (Halobacterium halobium): cofD (Q9HPX4)
- Kitasatospora aureofaciens (Streptomyces aureofaciens): fbiA (Q75UN1)
- Methanocaldococcus jannaschii (strain ATCC 43067 / DSM 2661 / JAL-1 / JCM 10045 / NBRC 100440) (Methanococcus jannaschii): cofD (Q58653)
- Methanococcoides burtonii (strain DSM 6242 / NBRC 107633 / OCM 468 / ACE-M): cofD (Q12W53)
- Methanococcus maripaludis (strain C5 / ATCC BAA-1333): cofD (A4FZ98)
- Methanococcus maripaludis (strain C6 / ATCC BAA-1332): cofD (A9A6P5)
- Methanococcus maripaludis (strain C7 / ATCC BAA-1331): cofD (A6VJ39)
- Methanococcus maripaludis (strain DSM 14266 / JCM 13030 / NBRC 101832 / S2 / LL): cofD (Q6M067)
- Methanococcus vannielii (strain ATCC 35089 / DSM 1224 / JCM 13029 / OCM 148 / SB): cofD (A6US17)
- Methanocorpusculum labreanum (strain ATCC 43576 / DSM 4855 / Z): cofD (A2SPS3)
- Methanopyrus kandleri (strain AV19 / DSM 6324 / JCM 9639 / NBRC 100938): cofD (Q8TVA3)
- Methanoregula boonei (strain DSM 21154 / JCM 14090 / 6A8): cofD (A7I4I0)
- Methanosarcina acetivorans (strain ATCC 35395 / DSM 2834 / JCM 12185 / C2A): cofD (Q8TST1)
- Methanosarcina barkeri (strain Fusaro / DSM 804): cofD (Q46C16)
- Methanosarcina mazei (strain ATCC BAA-159 / DSM 3647 / Goe1 / Go1 / JCM 11833 / OCM 88) (Methanosarcina frisia): cofD (Q8PVT6)
- Methanosphaerula palustris (strain ATCC BAA-1556 / DSM 19958 / E1-9c): cofD (B8GF42)
- Methanospirillum hungatei JF-1 (strain ATCC 27890 / DSM 864 / NBRC 100397 / JF-1): cofD (Q2FRU9)
- Methanothermobacter thermautotrophicus (strain ATCC 29096 / DSM 1053 / JCM 10044 / NBRC 100330 / Delta H) (Methanobacterium thermoautotrophicum): cofD (O27097)
- Mycobacterium avium (strain 104): fbiA (A0QKC7)
- Mycobacterium bovis (strain ATCC BAA-935 / AF2122/97): fbiA (Q7TWV4)
- Mycobacterium bovis (strain BCG / Pasteur 1173P2): fbiA (A1KNR3)
- Mycobacterium bovis (strain BCG / Tokyo 172 / ATCC 35737 / TMC 1019): fbiA (C1AH35)
- Mycobacterium leprae (strain TN): fbiA (Q9CCK1)
- Mycobacterium marinum (strain ATCC BAA-535 / M): fbiA (B2HEN2)
- Mycobacterium sp. (strain JLS): fbiA (A3PW85)
- Mycobacterium sp. (strain KMS): fbiA (A1UCJ5)
- Mycobacterium sp. (strain MCS): fbiA (Q1BCE8)
- Mycobacterium tuberculosis (strain ATCC 25177 / H37Ra): fbiA (A5U7T5)
- Mycobacterium tuberculosis (strain ATCC 25618 / H37Rv): fbiA (P9WP81)
- Mycobacterium tuberculosis (strain CDC 1551 / Oshkosh): fbiA (P9WP80)
- Mycobacterium ulcerans (strain Agy99): fbiA (A0PRG8)
- Mycolicibacterium paratuberculosis (strain ATCC BAA-968 / K-10) (Mycobacterium paratuberculosis): fbiA (Q73UJ4)
- Mycolicibacterium smegmatis (strain ATCC 700084 / mc(2)155) (Mycobacterium smegmatis): fbiA (A0QTG2)
- Natronomonas pharaonis (strain ATCC 35678 / DSM 2160 / CIP 103997 / JCM 8858 / NBRC 14720 / NCIMB 2260 / Gabara) (Halobacterium pharaonis): cofD (Q3IRY6)
- Nocardia farcinica (strain IFM 10152): fbiA (Q5YQR9)
- Streptomyces avermitilis (strain ATCC 31267 / DSM 46492 / JCM 5070 / NBRC 14893 / NCIMB 12804 / NRRL 8165 / MA-4680): fbiA (Q82DE2)
- Streptomyces coelicolor (strain ATCC BAA-471 / A3(2) / M145): fbiA (Q9KZK9)
- Streptomyces griseus subsp. griseus (strain JCM 4626 / CBS 651.72 / NBRC 13350 / KCC S-0626 / ISP 5235): fbiA (B1VUV4)
- Thermobifida fusca (strain YX): fbiA (Q47LX2)
